# Pyridoxine 5'-phosphate oxidase (Pyridoxine/pyridoxamine 5'-phosphate oxidase, pdxH, UniProt P0AFI7)

Organism: Escherichia coli K-12
EC: 1.4.3.5
Copies in the complex: 2

## Reactions catalysed
Pyridoxine 5'-phosphate + Oxygen => Pyridoxal 5'-phosphate + Hydrogen peroxide
Pyridoxamine 5'-phosphate + Oxygen + Water => Pyridoxal 5'-phosphate + Hydrogen peroxide + Ammonium

## Function
Coenzyme transport and metabolism. Catalyzes the oxidation of either pyridoxine 5'- phosphate (PNP) or pyridoxamine 5'-phosphate (PMP) into pyridoxal 5'-phosphate (PLP).